GEMM_RNA_motif regulon
Shewanella woodyi ATCC 51908, RegPrecise 3

Biological process: Second messenger response
Effector: Cyclic diguanylate
Regulator family: RF01051
Regulog: GEMM_RNA_motif - Shewanellaceae
Regulator type: RNA regulatory element
Size: 2 genes in 2 operons
Method: comparative genomics reconstruction; positions are relative to the first gene's start codon

Regulated operons:
- cbp. Element: TCCATGTATTTGGCA... at -225 (score 63.4). Genes: cbp (Swoo_3879): Chitin and N-acetylglucosamine-binding protein.
- Swoo_1100. Element: ATGTACAAAGGCAAA... at -270 (score 60.8). Genes: Swoo_1100: Chitinase (EC 3.2.1.14).
